MNXR96423: C 5 sterol desaturase

Reaction: episterol + O2 + NADPH = Ergosta 5 7 24 28 trienol + NADP(+) + 2 H2O
Not balanced or not checked.
Compounds:
- episterol (MNXM1370094; chebi:23929), C28H46O, charge 0, SMILES C=C(CC[C@@H](C)[C@H]1CC[C@H]2C3=CC[C@H]4C[C@@H](O)CC[C@]4(C)[C@H]3CC[C@]12C)C(C)C
- O2 (MNXM735438; chebi:15379), O2, charge 0, SMILES O=O
- NADPH (MNXM738702; chebi:57783), C21H26N7O17P3, charge -4, SMILES NC(=O)C1=CN([C@@H]2O[C@H](COP(=O)([O-])OP(=O)([O-])OC[C@H]3O[C@@H](N4C=NC5=C4N=CN=C5N)[C@H](OP(=O)([O-])[O-])[C@@H]3O)[C@@H](O)[C@H]2O)C=CC1
- Ergosta 5 7 24 28 trienol (MNXM2492; biggM:ergtrol)
- NADP(+) (MNXM5; chebi:58349), C21H25N7O17P3, charge -3, SMILES NC(=O)C1=CC=C[N+]([C@@H]2O[C@H](COP(=O)([O-])OP(=O)([O-])OC[C@H]3O[C@@H](N4C=NC5=C4N=CN=C5N)[C@H](OP(=O)([O-])[O-])[C@@H]3O)[C@@H](O)[C@H]2O)=C1
- H2O (WATER; mnx:WATER), H2O, charge 0, SMILES [H]O[H]

The same reaction in each source database:
- BiGG C5STDS (C 5 sterol desaturase): 2 H2O H2O + Nicotinamide adenine dinucleotide phosphate + Ergosta 5 7 24 28  trienol C28H44O = H+ + Nicotinamide adenine dinucleotide phosphate - reduced + O2 O2 + Episterol C28H46O
